# ThiR regulon

Organism: Sulfolobus solfataricus P2
Source: RegPrecise 3
Regulator type: Transcription factor
Regulation mode: repressor
Size: 3 genes in 3 operons
Method: comparative genomics reconstruction; positions are relative to the first gene's start codon

Regulated operons:
Operon thi4
  Site: TATAAAAGTTAATTTATAAG at -41 (score 5.7)
  thi4 (SSO0436): Thiazole biosynthetic enzyme Thi4
Operon tenA
  Site: GTTATAAAATAATTTATAAT at -41 (score 5.6)
  tenA (SSO2089): Thiaminase
Operon thiT
  Site: AAAATAAGTGACTTTATAAG at -42 (score 5.3)
  thiT (SSO1593): Predicted thiamin transporter ThiT

Biological process: Thiamine transport; Thiamine biosynthesis
Effector: Thiamine phosphate
Regulator family: [Other]
Regulator locus tag: SSO0468
Regulog: ThiR - Sulfolobales
